GNG8 (Homo sapiens): relations recorded in Comparative Toxicogenomics Database
This database curates links between chemicals and genes. Its gene-to-gene pairs are inferred by rule, often only because both genes are linked to the same chemical, so the cited papers may not show a direct effect.

GNG8 has its expression controlled by NOG [PMID 27188386].
GNG8 is affected by 17beta-estradiol [PMID 22574217]; benzo[a]pyrene [PMID 27901495]; dorsomorphin [PMID 27188386]; entinostat [PMID 27188386]; mercury dibromide [PMID 26272509, 27188386]; methylmercury chloride [PMID 28001369]; p-chloromercuribenzoic acid [PMID 26272509, 27188386]; panobinostat [PMID 26272509, 27188386]; phenylmercury acetate [PMID 26272509, 27188386]; sunitinib [PMID 31533062]; valproic acid [PMID 23179753, 25979313, 28001369, 29154799].